Signaling pathways regulating epithelial immune response in nematode epidermal (a) and intestinal (b) cells, adapted from Tan and Shapira
Calling the roll on Laxus oneistus immune defense molecules. Silvia Bulgheresi. Symbiosis. 2011 Nov;55(3):127-135. PMC3294214, F2

Schematic representation of signaling pathways regulating epithelial immune response in nematode epidermal (a) and intestinal (b) cells, adapted from Tan and Shapira . The scheme is based on C. elegans immune response. GPA-12, NSY-1, cnc-2, lys-2, lys-7, nlp-29, and spp-1 are displayed in grey as transcripts corresponding to L. oneistus orthologs have not been identified yet. The p38 MAPK pathway (black receptors, letters, and arrows) regulates the expression of nlp-29, an antimicrobial peptide (AMP) encoding gene in the epithelial cell. A second AMP, encoded by cnc-2, is regulated by neuronally expressed dbl-1 that actives the epidermal cell TGF-β pathway (blue letters). The G-protein-coupled receptors that engage epithelial Goα signaling to modulate epidermal cell immune response is not known. b In the intestinal epithelial cell, the IIS pathway (red letters, receptors and arrows) is regulated primarily by the insulin-like ligand released by the neuron. IIS activity regulates DAF-16 subcellular localization. A separate G-protein signaling pathway (black receptors, letters and arrows) modulates the activity of the p38 MAPK module through phospholipases such as EGL-8, which determines the level of diacylglycerol, and protein kinase D (DFK-2). The G-protein-coupled receptors that engage epithelial Goα and neuronal Goα and Gqα signaling to modulate intestinal cell immune response are not known. See and Tables and for details

Possible Homo sapiens genes, matched automatically to the figure's text: CNC2, AKT2, AKT1, SGK1
